The CEBPD network
Temporal gene expression profiling reveals CEBPD as a candidate regulator of brain disease in prosaposin deficient mice. Ying Sun, et al. BMC Neurosci. 2008;9:76-76. PMC2518924, F9

The CEBPD network. (A) The differentially expressed genes from three models were constructed into an interaction network associated with CEBPD as a master regulated gene in PathwayArchitect. 152 genes with a high confidence index of direct and indirect interactions with CEBPD were included in the pathway. Connecting lines between gene symbols indicate interactions, the purple thick solid lines indicate the direct interactions between CEBPD and 7 genes, and they are GFAP, MBP, IGFBP5, FOS, CEBPB, CEBPA, ATF4 and HMOX1. Each of those genes connects to multiple functional genes highlighted with different color. Different types of interactions are denoted by symbols on the lines. Links scheme: Green square indicates regulation; arrow, direction of regulation; blue square with black border, binding; blue square, expression; orange circle, protein modification; green diamond with blue border, metabolism; green circle, promoter binding; light green triangle, transport; + in gray circle, positive effect; and – in gray circle, negative effect. (B) Temporal profile of CEBPD network in cerebellum of three models. Red nodes show gene expression level increase. Green nodes show gene expression decrease. Grey nodes present no significant change.

Candidate Homo sapiens genes, from OCR of the figure and alias matching: CEBPD, GFAP, FOS, MBP
Candidate Mus musculus genes, from OCR of the figure and alias matching: Cebpd, Gfap, Fos, Mbp, Ps
